# Neomycin
KEGG compound C00384

[Properties]
Formula: C12H25N4O5R

[Comment]
Generic compound
Neomycin A
Neomycin B
Neomycin C
Same as: D08260

[Cross-references]
CAS: 1404-04-2
PubChem: 3674
ChEBI: 7507
J-GLOBAL: J872I
